Genes associated with the development of rheumatoid arthritis
Homo sapiens pathway, WikiPathways WP5033
Classified as: B cell; disease pathway; rheumatoid arthritis; T cell

Some initial seed info about rheumatoid arthritis and the four genes that may be involved in the disease. Of these, the cited literature is not clear about the role (if any) of PADI4.


Also drawn, without a connecting line: TRAF1; BLK; HLA-DRB1; PTPN22 {R620W, -1123G>C}; IL6ST; CD40; CIITA; STAT4; PADI4 {C17336144T}; CTLA4; FCRL3; CCR6; SLC22A4; CD244; IRF5; PHF19; IL2RA; ITGAV

Gene products (18): FCRL3, PHF19, PTPN22, CIITA, TRAF1, SLC22A4, HLA-DRB1, PADI4, IL6ST, STAT4, BLK, CD40, CD244, IRF5, CTLA4, CCR6, IL2RA, ITGAV

Linked pathways: Chronic inflammation; Citrullination
Diagram labels: B cells; Cytokines; Other; T cells
Notes on components:
- PHF19: rs1953126 associated with RA
- IL2RA: rs1953126 associated with RA
- ITGAV: rs1953126 associated with RA
Literature for components:
- FCRL3: PMID 18087673
- PTPN22 {R620W, -1123G>C}: PMID 15208781, 16175503
- CIITA: PMID 15821736
- TRAF1: PMID 25167330
- SLC22A4: PMID 18087673
- HLA-DRB1: PMID 17010589, 2446635
- PADI4 {C17336144T}: PMID 15731287, 12833157, 15485997
- IL6ST: PMID 25167330
- STAT4: PMID 25167330
- BLK: PMID 25167330
- CD40: PMID 25167330
- CD244: PMID 25167330
- IRF5: PMID 25167330
- CTLA4: PMID 25167330
- CCR6: PMID 25167330
References:
- Barton A et al. (2005) Investigation of polymorphisms in the PADI4 gene in determining severity of inflammatory polyarthritis. Ann Rheum Dis. PMID 15731287
- Swanberg M et al. (2005) MHC2TA is associated with differential MHC molecule expression and susceptibility to rheumatoid arthritis, multiple sclerosis and myocardial infarction. Nat Genet. PMID 15821736
- Caponi L et al. (2005) A family based study shows no association between rheumatoid arthritis and the PADI4 gene in a white French population. Ann Rheum Dis. PMID 15485997
- Gregersen PK (2005) Pathways to gene identification in rheumatoid arthritis: PTPN22 and beyond. Immunol Rev. PMID 15790351
- Klareskog L et al. (2006) Genes, environment and immunity in the development of rheumatoid arthritis. Curr Opin Immunol. PMID 17010589
- Suzuki A et al. (2003) Functional haplotypes of PADI4, encoding citrullinating enzyme peptidylarginine deiminase 4, are associated with rheumatoid arthritis. Nat Genet. PMID 12833157
- Carlton VE et al. (2005) PTPN22 genetic variation: evidence for multiple variants associated with rheumatoid arthritis. Am J Hum Genet. PMID 16175503
- van Oene M et al. (2005) Association of the lymphoid tyrosine phosphatase R620W variant with rheumatoid arthritis, but not Crohn's disease, in Canadian populations. Arthritis Rheum. PMID 15986374
- Gregersen PK et al. (1987) The shared epitope hypothesis. An approach to understanding the molecular genetics of susceptibility to rheumatoid arthritis. Arthritis Rheum. PMID 2446635
- Takata Y et al. (2008) Replication of reported genetic associations of PADI4, FCRL3, SLC22A4 and RUNX1 genes with rheumatoid arthritis: results of an independent Japanese population and evidence from meta-analysis of East Asian studies. J Hum Genet. PMID 18087673
- Silman AJ et al. (1993) Twin concordance rates for rheumatoid arthritis: results from a nationwide study. Br J Rheumatol. PMID 8402000
- Firestein GS (2014) The disease formerly known as rheumatoid arthritis. Arthritis Res Ther. PMID 25167330
- Viken MK et al. (2007) The PTPN22 promoter polymorphism -1123G>C association cannot be distinguished from the 1858C>T association in a Norwegian rheumatoidarthritis material. Tissue Antigens. PMID 17661906
- Begovich AB et al. (2004) A missense single-nucleotide polymorphism in a gene encoding a protein tyrosine phosphatase (PTPN22) is associated with rheumatoid arthritis. Am J Hum Genet. PMID 15208781